Reserpine
Xenopus laevis, Comparative Toxicogenomics Database, MeSH D012110

Effects on cell and tissue processes:
- Reserpine inhibits the reaction [Ivermectin results in increased pigmentation], in Tissues (PMID 26443706)
